EC 2.5.1.105: 7,8-dihydropterin-6-yl-methyl-4-(beta-D-ribofuranosyl)aminobenzene 5'-phosphate synthase

Reaction catalysed:
- 4-(beta-D-ribofuranosyl)aminobenzene 5'-phosphate + (7,8-dihydropterin-6-yl)methyl diphosphate = N-[(7,8-dihydropterin-6-yl)methyl]-4-(beta-D-ribofuranosyl)aniline 5'-phosphate + diphosphate
Other names: dihydropteroate synthase
Comments:
- The enzyme, which has been studied in the archaeon Methanocaldococcus jannaschii, is involved in the biosynthesis of tetrahydromethanopterin.
- Formerly EC 2.5.1.n6.
Class: Transferases (EC 2.-.-.-) > Transferring alkyl or aryl groups, other than methyl groups (EC 2.5.-.-) > Transferring alkyl or aryl groups, other than methyl groups (EC 2.5.1.-)
Rhea reactions: 4-(beta-D-ribofuranosyl)aminobenzene 5'-phosphate + (7,8-dihydropterin-6-yl)methyl diphosphate = N-[(7,8-dihydropterin-6-yl)methyl]-4-(beta-D-ribofuranosyl)aniline 5'-phosphate + diphosphate (RHEA:35951)
Cofactors recorded on its proteins: Mg(2+) (1)
Pathways recorded on its proteins:
- Cofactor biosynthesis; 5,6,7,8-tetrahydromethanopterin biosynthesis (1)

Swiss-Prot proteins (1 in 1 organisms):
- Methanocaldococcus jannaschii (strain ATCC 43067 / DSM 2661 / JAL-1 / JCM 10045 / NBRC 100440) (Methanococcus jannaschii): MJ0301 (Q57749)
